# FCER1A
Organism: Homo sapiens

Complexes listed under this subunit:
1. FCER1: FCER1A, MS4A2 [SIGNOR]
2. FCER1A x2 [PDB; PDB:1rpq, PDB:1j88, PDB:1j89, PDB:1j86]
3. FCER1A x2, FCER1G x4, MS4A2 x2 [PDB; PDB:8yvu, PDB:8ywa]